IPA cellular view of: A) 15 affected molecules in the significant Protein Ubiquitination pathway
Probing lasting cryoinjuries to oocyte-embryo transcriptome. Binnur Eroglu, et al. PLoS One. 2020;15(4):e0231108. PMC7135251, F4

IPA cellular view of: A) 15 affected molecules in the significant Protein Ubiquitination pathway. B) Canonical pathway TGF-β Signaling pathway, coloring indicating measured and predicated states.

Candidate Homo sapiens genes, from OCR of the figure and alias matching: UCHL1, UBE2H, USP47, USP15, PPAT, HSPA5, USP14, PSMA7, STUB1, DNAJC2, PSMC4, UBE2E3, PSMC3, UBE2W, ANAPC10, ELL, SKP2, NODAL, LPP, SKI, GRB2, SMAD6, TRAF6, CDC42, UNK, TFE3, VDR, APP, FOXH1, RUNX3, RUNX2, HDAC1, IRF7, GSC, PITX2, TLX2
Candidate Mus musculus genes, from OCR of the figure and alias matching: Uchl1, Ube2h, Usp47, Usp15, Ppat, Hspa5, Usp14, Psma7, Stub1, Dnajc2, Psmc4, Ube2e3, Psmc3, Ube2w, Anapc10, Ell, Skp2, Nodal, Lpp, Ski, ap, Grb2, Smad6, Traf6, Smurf2, Smad7, Cdc42, Smad4, Unk, Tfe3, Vdr, App, Foxh1, Runx3, Runx2, Hdac1, Irf7, Gsc, Pitx2, Tlx2
